SynGO synapse annotation of Cap2
GO-CAM causal activity model. Organism: Rattus norvegicus.
Rationale: Figure 3A-C: analysis of the spine shape of hippocampal neurons transfected with CAP2-shRNA and GFP revealed a significant increase in spine length and head width. Figure 3D-F: Sholl analysis revealed a reduction in the complexity of the dendritic tree in hippocampal neurons transfected with CAP2-shRNA, as well as reduced total dendritic length. Collectively these data suggest that CAP2 is a protein relevant for shaping dendritic and spine morphology, which is deeply linked to the actin polymerization through cofilin activity. To investigate the direct effect of monomeric and dimeric CAP2 on the assembly and stability of individual actin filaments, authors employed in vitro dual-colour total internal reflection fluorescence microscopy. Figure 6A,B: actin depolymerization increases in the presence of CAP2. This was prevented by the mutation of Cys32 to glycine, which abolishes CAP2 dimerization. Figure 6C,D: analysis of the filaments showed that the CAP2-dependent increase in actin depolymerization rate was related to an increase in the severing activity. Figure 8A,B: the transfection of the shRNA-resistant CAP2 construct (shr-wt-CAP2), but not the expression of shr-C32G-CAP2, restores the LTP-driven translocation of cofilin to dendritic spines in primary hippocampal neurons. These data demonstrate that CAP2 and the Cys32-dependent dimerization of the protein are essential for the LTP-triggered cofilin trafficking to spines. Since cofilin translocation to spines during LTP is required for actin cytoskeleton dynamics and spine enlargement, authors verified whether the loss of Cys32 and, thereby, of CAP2 dimerization impairs LTP-induced spine remodelling. Figure 8C,D: cLTP induces the expected spine head enlargement in control conditions, but not in neurons transfected with CAP2-shRNA. The expression of the shr-wt-CAP2, but not of the mutant shr-C32G-CAP2, slightly potentiates the LTP-induced increase in spine head width.. Experimental description: - supplementary M&M: "Hippocampal neuronal primary cultures were prepared from embryonic day 19 (E19) rat hippocampi as previously described (Piccoli et al., 2007)." antibodies: anti-CAP2 (Santa Cruz Biotechnology, cod. SC-167378), anti-CAP2 (Proteintech, cod. 215865-1-AP)

Annotated activities:
1. activity of Cap2 [PMID 33094279]
   part of: regulation of modification of postsynaptic actin cytoskeleton (occurs in hippocampal formation) [PMID 33094279]

Gene products: Cap2